chlorinated phenols degradation (MetaCyc pathway)

4 reactions in ModelSEED biochemistry, ordered through shared intermediates.

1. NADPH + O2 + H+ + p-Chlorophenol => H2O + NADP + 4-Chlorocatechol
  4-chlorophenol,NADPH:oxygen oxidoreductase (6-hydroxylating), rxn03741; EC 1.14.13.-, 1.14.13.20, 1.14.13.7
2. NADPH + O2 + H+ + 2-Chlorophenol => H2O + NADP + 3-Chlorocatechol
  RXN-10127.c, rxn20873; EC 1.14.13.-
3. NADPH + O2 + H+ + 3-Chlorophenol => H2O + NADP + 3-Chlorocatechol
  RXN-10128.c, rxn20874; EC 1.14.13.-
4. NADPH + O2 + H+ + 3-Chlorophenol => H2O + NADP + 4-Chlorocatechol
  RXN-10129.c, rxn20875; EC 1.14.13.-

Classes: Chloroaromatic Compound Degradation; Chlorinated Compound Degradation; Aromatic Compound Degradation; Degradation/Utilization/Assimilation